Curated chemical-gene interactions, Comparative Toxicogenomics Database (part 17 of 27)
Organism: Mus musculus

- [the compound deficiency co-treated with Choline deficiency co-treated with Folic Acid deficiency] results in decreased expression of OGFOD1 mRNA (PMID 20938992)
- [the compound deficiency co-treated with Choline deficiency co-treated with Folic Acid deficiency] results in decreased methylation of OGFOD2 gene (PMID 20938992)
- [the compound deficiency co-treated with Choline deficiency co-treated with Folic Acid deficiency] results in decreased expression of OIT3 mRNA (PMID 20938992)
- [the compound deficiency co-treated with Choline deficiency co-treated with Folic Acid deficiency] results in increased expression of OLFML3 mRNA (PMID 20938992)
- [the compound deficiency co-treated with Choline deficiency co-treated with Folic Acid deficiency] results in increased methylation of OLIG2 gene (PMID 20938992)
- [the compound deficiency co-treated with Choline deficiency co-treated with Folic Acid deficiency] results in decreased methylation of OLIG3 gene (PMID 20938992)
- [the compound deficiency co-treated with Choline deficiency co-treated with Folic Acid deficiency] results in increased methylation of ONECUT1 gene (PMID 20938992)
- [the compound deficiency co-treated with Choline deficiency co-treated with Folic Acid deficiency] results in increased methylation of and results in decreased expression of ONECUT2 (PMID 20938992)
- [the compound deficiency co-treated with Choline deficiency co-treated with Folic Acid deficiency] results in increased methylation of ONECUT2 gene (PMID 20938992)
- [the compound deficiency co-treated with Choline deficiency co-treated with Folic Acid deficiency] results in increased expression of OPHN1 mRNA (PMID 20938992)
- [the compound deficiency co-treated with Choline deficiency co-treated with Folic Acid deficiency] results in decreased expression of OR10P1 mRNA (PMID 20938992)
- [the compound deficiency co-treated with Choline deficiency co-treated with Folic Acid deficiency] results in decreased expression of OR12E13 mRNA (PMID 20938992)
- [the compound deficiency co-treated with Choline deficiency co-treated with Folic Acid deficiency] results in decreased expression of OR14J3 mRNA (PMID 20938992)
- [the compound deficiency co-treated with Choline deficiency co-treated with Folic Acid deficiency] results in decreased expression of OR2O1 mRNA (PMID 20938992)
- [the compound deficiency co-treated with Choline deficiency co-treated with Folic Acid deficiency] results in increased expression of OR2Y13 mRNA (PMID 20938992)
- [the compound deficiency co-treated with Choline deficiency co-treated with Folic Acid deficiency] results in decreased expression of OR4C110 mRNA (PMID 20938992)
- [the compound deficiency co-treated with Choline deficiency co-treated with Folic Acid deficiency] results in increased expression of OR4C35 mRNA (PMID 20938992)
- [the compound deficiency co-treated with Choline deficiency co-treated with Folic Acid deficiency] results in decreased expression of OR9G8 mRNA (PMID 20938992)
- [the compound deficiency co-treated with Choline deficiency co-treated with Folic Acid deficiency] results in decreased methylation of ORAI1 gene (PMID 20938992)
- [the compound deficiency co-treated with Choline deficiency co-treated with Folic Acid deficiency] results in increased expression of ORAI2 mRNA (PMID 20938992)
- [the compound deficiency co-treated with Choline deficiency co-treated with Folic Acid deficiency] results in increased expression of ORM3 mRNA (PMID 20938992)
- [the compound deficiency co-treated with Choline deficiency co-treated with Folic Acid deficiency] results in decreased methylation of OSBP2 gene (PMID 20938992)
- [the compound deficiency co-treated with Choline deficiency co-treated with Folic Acid deficiency] results in decreased methylation of OSBPL1A gene (PMID 20938992)
- [the compound deficiency co-treated with Choline deficiency co-treated with Folic Acid deficiency] results in increased methylation of OSBPL6 gene (PMID 20938992)
- [the compound deficiency co-treated with Choline deficiency co-treated with Folic Acid deficiency] results in increased expression of OSBPL7 mRNA (PMID 20938992)
- [the compound deficiency co-treated with Choline deficiency co-treated with Folic Acid deficiency] results in decreased methylation of OSGIN2 gene (PMID 20938992)
- [the compound deficiency co-treated with Choline deficiency co-treated with Folic Acid deficiency] results in increased expression of OSMR mRNA (PMID 20938992)
- [the compound deficiency co-treated with Choline deficiency co-treated with Folic Acid deficiency] results in decreased methylation of OSR2 gene (PMID 20938992)
- [the compound deficiency co-treated with Choline deficiency co-treated with Folic Acid deficiency] results in decreased methylation of OTOP1 gene (PMID 20938992)
- [the compound deficiency co-treated with Choline deficiency co-treated with Folic Acid deficiency] results in decreased methylation of OTP gene (PMID 20938992)
- [the compound deficiency co-treated with Choline deficiency co-treated with Folic Acid deficiency] results in increased methylation of OTUB2 gene (PMID 20938992)
- [the compound deficiency co-treated with Choline deficiency co-treated with Folic Acid deficiency] results in decreased expression of OTUD5 mRNA (PMID 20938992)
- [the compound deficiency co-treated with Choline deficiency co-treated with Folic Acid deficiency] results in decreased methylation of OTUD5 gene (PMID 20938992)
- [the compound deficiency co-treated with Choline deficiency co-treated with Folic Acid deficiency] results in decreased methylation of OTX1 gene (PMID 20938992)
- [the compound deficiency co-treated with Choline deficiency co-treated with Folic Acid deficiency] results in increased methylation of OTX2 gene (PMID 20938992)
- [the compound deficiency co-treated with Choline deficiency co-treated with Folic Acid deficiency] results in increased expression of OXCT1 mRNA (PMID 20938992)
- [the compound deficiency co-treated with Choline deficiency co-treated with Folic Acid deficiency] results in decreased expression of P2RX3 mRNA (PMID 20938992)
- [the compound deficiency co-treated with Choline deficiency co-treated with Folic Acid deficiency] results in increased expression of P2RX7 mRNA (PMID 20938992)
- [the compound deficiency co-treated with Choline deficiency co-treated with Folic Acid deficiency] results in increased expression of P2RY10 mRNA (PMID 20938992)
- [the compound deficiency co-treated with Choline deficiency co-treated with Folic Acid deficiency] results in increased expression of P2RY14 mRNA (PMID 20938992)
- [the compound deficiency co-treated with Choline deficiency co-treated with Folic Acid deficiency] results in increased methylation of P2RY2 gene (PMID 20938992)
- [the compound deficiency co-treated with Choline deficiency co-treated with Folic Acid deficiency] results in increased expression of P2RY6 mRNA (PMID 20938992)
- [the compound deficiency co-treated with Choline deficiency co-treated with Folic Acid deficiency] results in increased expression of P3H3 mRNA (PMID 20938992)
- [the compound deficiency co-treated with Choline deficiency co-treated with Folic Acid deficiency] results in decreased expression of P4HA2 mRNA (PMID 20938992)
- [the compound deficiency co-treated with Choline deficiency co-treated with Folic Acid deficiency] results in decreased methylation of PA2G4 gene (PMID 20938992)
- [the compound deficiency co-treated with Choline deficiency co-treated with Folic Acid deficiency] results in decreased methylation of PABPC1 gene (PMID 20938992)
- [the compound deficiency co-treated with Choline deficiency co-treated with Folic Acid deficiency] results in decreased methylation of PACC1 gene (PMID 20938992)
- [the compound deficiency co-treated with Choline deficiency co-treated with Folic Acid deficiency] results in increased expression of PACRG mRNA (PMID 20938992)
- [the compound deficiency co-treated with Choline deficiency co-treated with Folic Acid deficiency] results in decreased expression of PAFAH2 mRNA (PMID 20938992)
- [the compound deficiency co-treated with Choline deficiency co-treated with Folic Acid deficiency] results in decreased expression of PAICS mRNA (PMID 20938992)
- [Choline deficiency co-treated with Folic Acid deficiency co-treated with the compound deficiency] results in increased expression of PAK1 mRNA (PMID 29127188)
- [the compound deficiency co-treated with Choline deficiency co-treated with Folic Acid deficiency] results in increased expression of PAK1 mRNA (PMID 20938992)
- [the compound deficiency co-treated with Choline deficiency co-treated with Folic Acid deficiency] results in increased methylation of PAK4 gene (PMID 20938992)
- [the compound deficiency co-treated with Choline deficiency co-treated with Folic Acid deficiency] results in decreased expression of PALLD mRNA (PMID 20938992)
- [the compound deficiency co-treated with Choline deficiency co-treated with Folic Acid deficiency] results in increased expression of PALM mRNA (PMID 20938992)
- [the compound deficiency co-treated with Choline deficiency co-treated with Folic Acid deficiency] results in increased expression of PAM mRNA (PMID 20938992)
- [the compound deficiency co-treated with Choline deficiency co-treated with Folic Acid deficiency] results in increased methylation of PAM gene (PMID 20938992)
- [the compound deficiency co-treated with Choline deficiency co-treated with Folic Acid deficiency] results in increased methylation of PANK3 gene (PMID 20938992)
- [the compound deficiency co-treated with Choline deficiency co-treated with Folic Acid deficiency] results in increased expression of PANX1 mRNA (PMID 20938992)
- [the compound deficiency co-treated with Choline deficiency co-treated with Folic Acid deficiency] results in increased methylation of PANX1 gene (PMID 20938992)
- [the compound deficiency co-treated with Choline deficiency co-treated with Folic Acid deficiency] results in decreased expression of PAPSS2 mRNA (PMID 20938992)
- [the compound deficiency co-treated with Choline deficiency co-treated with Folic Acid deficiency] results in increased methylation of PAQR9 gene (PMID 20938992)
- [the compound deficiency co-treated with Choline deficiency co-treated with Folic Acid deficiency] results in increased methylation of PARL gene (PMID 20938992)
- [the compound deficiency co-treated with Choline deficiency co-treated with Folic Acid deficiency] results in decreased methylation of PARN gene (PMID 20938992)
- [the compound deficiency co-treated with Choline deficiency co-treated with Folic Acid deficiency] results in increased methylation of PARP11 gene (PMID 20938992)
- [the compound deficiency co-treated with Choline deficiency co-treated with Folic Acid deficiency] results in increased expression of PARP8 mRNA (PMID 20938992)
- [the compound deficiency co-treated with Choline deficiency co-treated with Folic Acid deficiency] results in decreased expression of PARVA mRNA (PMID 20938992)
- [the compound deficiency co-treated with Choline deficiency co-treated with Folic Acid deficiency] results in increased expression of PASK mRNA (PMID 20938992)
- [the compound deficiency co-treated with Choline deficiency co-treated with Folic Acid deficiency] results in decreased methylation of PATL1 gene (PMID 20938992)
- [the compound deficiency co-treated with Choline deficiency co-treated with Folic Acid deficiency] results in increased methylation of PAWR gene (PMID 20938992)
- [the compound deficiency co-treated with Choline deficiency co-treated with Folic Acid deficiency] results in decreased methylation of PAX2 gene (PMID 20938992)
- [the compound deficiency co-treated with Choline deficiency co-treated with Folic Acid deficiency] results in decreased methylation of PAX3 gene (PMID 20938992)
- [the compound deficiency co-treated with Choline deficiency co-treated with Folic Acid deficiency] results in decreased methylation of PAX6 gene (PMID 20938992)
- [the compound deficiency co-treated with Choline deficiency co-treated with Folic Acid deficiency] results in increased methylation of PAX7 gene (PMID 20938992)
- [the compound deficiency co-treated with Choline deficiency co-treated with Folic Acid deficiency] results in increased expression of PBK mRNA (PMID 20938992)
- [the compound deficiency co-treated with Choline deficiency co-treated with Folic Acid deficiency] results in decreased methylation of PBX3 gene (PMID 20938992)
- [the compound deficiency co-treated with Choline deficiency co-treated with Folic Acid deficiency] results in decreased methylation of PCBP1 gene (PMID 20938992)
- [the compound deficiency co-treated with Choline deficiency co-treated with Folic Acid deficiency] results in increased methylation of PCBP2 gene (PMID 20938992)
- [the compound deficiency co-treated with Choline deficiency co-treated with Folic Acid deficiency] results in decreased expression of PCCA mRNA (PMID 20938992)
- [the compound deficiency co-treated with Choline deficiency co-treated with Folic Acid deficiency] results in decreased methylation of PCDH10 gene (PMID 20938992)
- [the compound deficiency co-treated with Choline deficiency co-treated with Folic Acid deficiency] results in increased methylation of PCDH7 gene (PMID 20938992)
- [the compound deficiency co-treated with Choline deficiency co-treated with Folic Acid deficiency] results in increased methylation of PCDHA7 gene (PMID 20938992)
- [the compound deficiency co-treated with Choline deficiency co-treated with Folic Acid deficiency] results in decreased methylation of PCDHAC2 gene (PMID 20938992)
- [the compound deficiency co-treated with Choline deficiency co-treated with Folic Acid deficiency] results in increased expression of PCDHB17 mRNA (PMID 20938992)
- [the compound deficiency co-treated with Choline deficiency co-treated with Folic Acid deficiency] results in increased expression of PCDHB21 mRNA (PMID 20938992)
- [the compound deficiency co-treated with Choline deficiency co-treated with Folic Acid deficiency] results in increased expression of PCDHB22 mRNA (PMID 20938992)
- [the compound deficiency co-treated with Choline deficiency co-treated with Folic Acid deficiency] results in increased expression of PCDHB7 mRNA (PMID 20938992)
- [the compound deficiency co-treated with Choline deficiency co-treated with Folic Acid deficiency] results in increased methylation of PCDHGA11 gene (PMID 20938992)
- [the compound deficiency co-treated with Choline deficiency co-treated with Folic Acid deficiency] results in increased methylation of PCDHGB8 gene (PMID 20938992)
- [the compound deficiency co-treated with Choline deficiency co-treated with Folic Acid deficiency] results in decreased methylation of PCGF1 gene (PMID 20938992)
- 3,4,5,3',4'-pentachlorobiphenyl inhibits the reaction [[the compound deficiency co-treated with Choline deficiency] results in increased expression of PCK1 mRNA] (PMID 28973532)
- [the compound deficiency co-treated with Choline deficiency co-treated with 3,4,5,3',4'-pentachlorobiphenyl] results in decreased expression of PCK1 mRNA (PMID 28163111)
- [the compound deficiency co-treated with Choline deficiency] results in increased expression of PCK1 mRNA (PMID 28973532)
- [the compound deficiency co-treated with Choline deficiency co-treated with Folic Acid deficiency] results in increased expression of PCK2 mRNA (PMID 20938992)
- [the compound deficiency co-treated with Choline deficiency co-treated with Folic Acid deficiency] results in decreased expression of PCMTD1 mRNA (PMID 20938992)
- [the compound deficiency co-treated with Choline deficiency co-treated with Folic Acid deficiency] results in decreased methylation of PCNP gene (PMID 20938992)
- [the compound deficiency co-treated with Choline deficiency co-treated with Folic Acid deficiency] results in increased expression of PCP4L1 mRNA (PMID 20938992)
- [the compound deficiency co-treated with Choline deficiency co-treated with Folic Acid deficiency] results in increased methylation of PCSK1N gene (PMID 20938992)
- [the compound deficiency co-treated with Choline deficiency co-treated with Folic Acid deficiency] results in decreased expression of PCSK5 mRNA (PMID 20938992)
- [the compound deficiency co-treated with Choline deficiency co-treated with Folic Acid deficiency] results in decreased expression of PCSK6 mRNA (PMID 20938992)
- [the compound deficiency co-treated with Choline deficiency co-treated with Folic Acid deficiency] results in decreased expression of PCTP mRNA (PMID 20938992)
- [the compound deficiency co-treated with Choline deficiency co-treated with Folic Acid deficiency] results in decreased methylation of PDCD5 gene (PMID 20938992)
- [the compound deficiency co-treated with Choline deficiency co-treated with Folic Acid deficiency] results in decreased methylation of PDE10A gene (PMID 20938992)
- [the compound deficiency co-treated with Choline deficiency co-treated with Folic Acid deficiency] results in increased expression of PDE1A mRNA (PMID 20938992)
- [the compound deficiency co-treated with Choline deficiency co-treated with Folic Acid deficiency] results in increased expression of PDE1B mRNA (PMID 20938992)
- [the compound deficiency co-treated with Choline deficiency co-treated with Folic Acid deficiency] results in increased methylation of PDE1B gene (PMID 20938992)
- [the compound deficiency co-treated with Choline deficiency co-treated with Folic Acid deficiency] results in decreased expression of PDE4DIP mRNA (PMID 20938992)
- [the compound deficiency co-treated with Choline deficiency co-treated with Folic Acid deficiency] results in increased methylation of PDGFA gene (PMID 20938992)
- fuzheng huayu inhibits the reaction [[the compound deficiency co-treated with Choline deficiency] results in increased expression of PDGFB mRNA] (PMID 38042390)
- [the compound deficiency co-treated with Choline deficiency co-treated with Folic Acid deficiency] results in decreased methylation of and results in increased expression of PDGFB (PMID 20938992)
- [the compound deficiency co-treated with Choline deficiency co-treated with Folic Acid deficiency] results in decreased methylation of PDGFB gene (PMID 20938992)
- [the compound deficiency co-treated with Choline deficiency co-treated with Folic Acid deficiency] results in increased expression of PDGFB mRNA (PMID 20938992)
- [the compound deficiency co-treated with Choline deficiency] results in increased expression of PDGFB mRNA (PMID 22915297, 38042390)
- Quercetin inhibits the reaction [[the compound deficiency co-treated with Choline deficiency] results in increased expression of PDGFB mRNA] (PMID 22915297)
- tianhuang inhibits the reaction [[the compound deficiency co-treated with Choline deficiency] results in increased expression of PDGFB mRNA] (PMID 38042390)
- [the compound deficiency co-treated with Choline deficiency co-treated with Folic Acid deficiency] results in decreased methylation of and results in increased expression of PDGFC (PMID 20938992)
- [the compound deficiency co-treated with Choline deficiency co-treated with Folic Acid deficiency] results in decreased methylation of PDGFC gene (PMID 20938992)
- [the compound deficiency co-treated with Choline deficiency co-treated with Folic Acid deficiency] results in increased expression of PDGFC mRNA (PMID 20548288, 20938992)
- [the compound deficiency co-treated with Choline deficiency co-treated with Folic Acid deficiency] results in increased expression of PDGFD mRNA (PMID 20548288, 20938992)
- [the compound deficiency co-treated with Choline deficiency co-treated with Folic Acid deficiency] results in increased expression of PDGFRA mRNA (PMID 20548288, 20938992)
- [the compound deficiency co-treated with Choline deficiency co-treated with Folic Acid deficiency] results in increased expression of PDGFRB mRNA (PMID 20938992)
- [the compound deficiency co-treated with Choline deficiency co-treated with Folic Acid deficiency] results in decreased expression of PDHX mRNA (PMID 20938992)
- [the compound deficiency co-treated with Choline deficiency co-treated with Folic Acid deficiency] results in decreased methylation of PDIA6 gene (PMID 20938992)
- [the compound deficiency co-treated with Choline deficiency co-treated with Folic Acid deficiency] results in decreased methylation of and results in increased expression of PDK3 (PMID 20938992)
- [the compound deficiency co-treated with Choline deficiency co-treated with Folic Acid deficiency] results in decreased methylation of PDK3 gene (PMID 20938992)
- [the compound deficiency co-treated with Choline deficiency co-treated with Folic Acid deficiency] results in increased expression of PDK3 mRNA (PMID 20938992)
- [the compound deficiency co-treated with Choline deficiency co-treated with Folic Acid deficiency] results in increased expression of PDK4 mRNA (PMID 20938992)
- [the compound deficiency co-treated with Choline deficiency co-treated with Folic Acid deficiency] results in increased expression of PDLIM3 mRNA (PMID 20938992)
- [the compound deficiency co-treated with Choline deficiency co-treated with Folic Acid deficiency] results in increased expression of PDLIM7 mRNA (PMID 20938992)
- [the compound deficiency co-treated with Choline deficiency co-treated with Folic Acid deficiency] results in increased expression of PDP1 mRNA (PMID 20938992)
- [the compound deficiency co-treated with Choline deficiency co-treated with Folic Acid deficiency] results in increased methylation of PDSS1 gene (PMID 20938992)
- [the compound deficiency co-treated with Choline deficiency co-treated with Folic Acid deficiency] results in decreased methylation of PDX1 gene (PMID 20938992)
- [the compound deficiency co-treated with Choline deficiency co-treated with Folic Acid deficiency] results in decreased expression of PDXK mRNA (PMID 20938992)
- [the compound deficiency co-treated with Choline deficiency co-treated with Folic Acid deficiency] results in increased methylation of PDZD4 gene (PMID 20938992)
- [the compound deficiency co-treated with Choline deficiency co-treated with Folic Acid deficiency] results in increased methylation of PDZRN3 gene (PMID 20938992)
- [the compound deficiency co-treated with Choline deficiency co-treated with Folic Acid deficiency] results in increased expression of PEA15 mRNA (PMID 20938992)
- [the compound deficiency co-treated with Choline deficiency co-treated with Folic Acid deficiency] results in increased methylation of PEBP1 gene (PMID 20938992)
- 3,4,5,3',4'-pentachlorobiphenyl promotes the reaction [[the compound deficiency co-treated with Choline deficiency] results in increased expression of PECAM1 protein] (PMID 28973532)
- [the compound deficiency co-treated with Choline deficiency co-treated with aroclor 1260] results in increased expression of PECAM1 protein (PMID 28163111)
- [the compound deficiency co-treated with Choline deficiency] results in increased expression of PECAM1 protein (PMID 28973532)
- [the compound deficiency co-treated with Choline deficiency co-treated with Folic Acid deficiency] results in decreased methylation of PELI1 gene (PMID 20938992)
- [the compound deficiency co-treated with Choline deficiency co-treated with Folic Acid deficiency] results in increased methylation of PELI3 gene (PMID 20938992)
- [the compound co-treated with Choline co-treated with Folic Acid co-treated with Betaine co-treated with Vitamin B 12 co-treated with Zinc] results in increased expression of PER2 mRNA (PMID 33549593)
- [the compound deficiency co-treated with Choline deficiency co-treated with Folic Acid deficiency] results in decreased expression of PER3 mRNA (PMID 20938992)
- [the compound deficiency co-treated with Choline deficiency co-treated with Folic Acid deficiency] results in increased expression of PES1 mRNA (PMID 20938992)
- [the compound deficiency co-treated with Choline deficiency co-treated with Folic Acid deficiency] results in decreased methylation of PEX11G gene (PMID 20938992)
- [the compound deficiency co-treated with Choline deficiency co-treated with Folic Acid deficiency] results in increased methylation of and results in decreased expression of PEX12 (PMID 20938992)
- [the compound deficiency co-treated with Choline deficiency co-treated with Folic Acid deficiency] results in increased methylation of PEX12 gene (PMID 20938992)
- [the compound deficiency co-treated with Choline deficiency co-treated with Folic Acid deficiency] results in increased expression of PF4 mRNA (PMID 20938992)
- [the compound deficiency co-treated with Choline deficiency co-treated with Folic Acid deficiency] results in decreased methylation of PFDN4 gene (PMID 20938992)
- [the compound deficiency co-treated with Choline deficiency co-treated with Folic Acid deficiency] results in decreased methylation of and results in increased expression of PFKFB2 (PMID 20938992)
- [the compound deficiency co-treated with Choline deficiency co-treated with Folic Acid deficiency] results in decreased methylation of PFKFB2 gene (PMID 20938992)
- [the compound deficiency co-treated with Choline deficiency co-treated with Folic Acid deficiency] results in increased expression of PFKFB2 mRNA (PMID 20938992)
- [the compound deficiency co-treated with Choline deficiency co-treated with Folic Acid deficiency] results in increased expression of PFKFB4 mRNA (PMID 20938992)
- [the compound deficiency co-treated with Choline deficiency co-treated with Folic Acid deficiency] results in increased expression of PFKP mRNA (PMID 20938992)
- [the compound deficiency co-treated with Choline deficiency co-treated with Folic Acid deficiency] results in increased expression of PFN4 mRNA (PMID 20938992)
- [the compound deficiency co-treated with Choline deficiency co-treated with Folic Acid deficiency] results in decreased methylation of PGAM5 gene (PMID 20938992)
- [the compound deficiency co-treated with Choline deficiency co-treated with Folic Acid deficiency] results in decreased methylation of PGBD5 gene (PMID 20938992)
- [the compound deficiency co-treated with Choline deficiency co-treated with Folic Acid deficiency] results in decreased methylation of PGC gene (PMID 20938992)
- [the compound deficiency co-treated with Choline deficiency co-treated with Folic Acid deficiency] results in decreased methylation of and results in increased expression of PGD (PMID 20938992)
- [the compound deficiency co-treated with Choline deficiency co-treated with Folic Acid deficiency] results in increased expression of PGD mRNA (PMID 20938992)
- [the compound deficiency co-treated with Choline deficiency co-treated with Folic Acid deficiency] results in increased methylation of PGD gene (PMID 20938992)
- [the compound deficiency co-treated with Choline deficiency co-treated with Folic Acid deficiency] results in increased methylation of PGF gene (PMID 20938992)
- [the compound deficiency co-treated with Choline deficiency co-treated with Folic Acid deficiency] results in increased methylation of PGLS gene (PMID 20938992)
- [the compound deficiency co-treated with Choline deficiency co-treated with Folic Acid deficiency] results in increased expression of PGLYRP1 mRNA (PMID 20938992)
- [the compound deficiency co-treated with Choline deficiency co-treated with Folic Acid deficiency] results in increased expression of PGM2L1 mRNA (PMID 20938992)
- [the compound deficiency co-treated with Choline deficiency co-treated with Folic Acid deficiency] results in increased expression of PGM3 mRNA (PMID 20938992)
- [the compound deficiency co-treated with Choline deficiency co-treated with Folic Acid deficiency] results in increased methylation of PGM3 gene (PMID 20938992)
- [the compound deficiency co-treated with Choline deficiency co-treated with Folic Acid deficiency] results in decreased expression of PGM5 mRNA (PMID 20938992)
- [the compound deficiency co-treated with Choline deficiency co-treated with Folic Acid deficiency] results in increased methylation of PGM5 gene (PMID 20938992)
- [the compound deficiency co-treated with Choline deficiency co-treated with Folic Acid deficiency] results in decreased methylation of PGPEP1 gene (PMID 20938992)
- [the compound deficiency co-treated with Choline deficiency co-treated with Folic Acid deficiency] results in decreased methylation of PHB2 gene (PMID 20938992)
- [the compound deficiency co-treated with Choline deficiency co-treated with Folic Acid deficiency] results in increased expression of PHC1 mRNA (PMID 20938992)
- [the compound deficiency co-treated with Choline deficiency co-treated with Folic Acid deficiency] results in decreased methylation of PHC3 gene (PMID 20938992)
- [the compound deficiency co-treated with Choline deficiency co-treated with Folic Acid deficiency] results in decreased methylation of PHF8 gene (PMID 20938992)
- [the compound deficiency co-treated with Choline deficiency co-treated with Folic Acid deficiency] results in increased expression of PHGDH mRNA (PMID 20938992)
- [the compound deficiency co-treated with Choline deficiency co-treated with Folic Acid deficiency] results in decreased methylation of PHKA1 gene (PMID 20938992)

Compound: Methionine (MeSH D008715)
